st8sia5 (ZFIN:ZDB-GENE-060322-8)
Organism: Danio rerio
Type: Gene Ontology causal activity model

Annotated activities:
- st8sia5 has alpha-N-acetylneuraminate alpha-2,8-sialyltransferase activity [sequence similarity: PMID 15843597]